# References for The Ion-translocating Microbial Rhodopsin (MR) Family (TC 3.E.1) (part 2 of 2)

Morizumi, T., K. Kim, H. Li, P. Nag, T. Dogon, O.A. Sineshchekov, Y. Wang, L.S. Brown, S. Hwang, H. Sun, A.N. Bondar, I. Schapiro, E.G. Govorunova, J.L. Spudich, and O.P. Ernst. (2025). Structural insights into light-gating of potassium-selective channelrhodopsin. Nat Commun 16: 1283.
Morizumi, T., W.L. Ou, N. Van Eps, K. Inoue, H. Kandori, L.S. Brown, and O.P. Ernst. (2019). X-ray Crystallographic Structure and Oligomerization of Gloeobacter Rhodopsin. Sci Rep 9: 11283.
Mosslehy, W., N. Voskoboynikova, A. Colbasevici, A. Ricke, D. Klose, J.P. Klare, A.Y. Mulkidjanian, and H.J. Steinhoff. (2019). Conformational Dynamics of Sensory Rhodopsin II in Nanolipoprotein and Styrene-Maleic Acid Lipid Particles. Photochem Photobiol. [Epub: Ahead of Print]
Mukohata, Y., K. Ihara, T. Tamura, and Y. Sugiyama. (1999). Halobacterial rhodopsins. J. Biochem. 125: 649-657.
Müller, M., C. Bamann, E. Bamberg, and W. Kühlbrandt. (2011). Projection structure of channelrhodopsin-2 at 6 Å resolution by electron crystallography. J. Mol. Biol. 414: 86-95.
Müller, M., C. Bamann, E. Bamberg, and W. Kühlbrandt. (2015). Light-induced helix movements in channelrhodopsin-2. J. Mol. Biol. 427: 341-349.
Muroda, K., K. Nakashima, M. Shibata, M. Demura, and H. Kandori. (2012). Protein-bound water as the determinant of asymmetric functional conversion between light-driven proton and chloride pumps. Biochemistry 51: 4677-4684.
Nagasaka, Y., S. Hososhima, N. Kubo, T. Nagata, H. Kandori, K. Inoue, and H. Yawo. (2020). Gate-keeper of ion transport-a highly conserved helix-3 tryptophan in a channelrhodopsin chimera, C1C2/ChRWR. Biophys Physicobiol 17: 59-70.
Nagel, G., D. Ollig, M. Fuhrmann, S. Kateriya, A.M. Musti, E. Bamberg, and P. Hegemann. (2002). Channelrhodopsin-1: A light-gated proton channel in green algae. Science 296: 2395-2397.
Nagel, G., T. Szellas, W. Huhn, S. Kateriya, N. Adeishvili, P. Berthold, D. Ollig, P. Hegemann, and E. Bamberg. (2003). Channelrhodopsin-2, a directly light-gated cation-selective membrane channel. Proc. Natl. Acad. Sci. USA 100: 13940-13945.
Nango, E., A. Royant, M. Kubo, T. Nakane, C. Wickstrand, T. Kimura, T. Tanaka, K. Tono, C. Song, R. Tanaka, T. Arima, A. Yamashita, J. Kobayashi, T. Hosaka, E. Mizohata, P. Nogly, M. Sugahara, D. Nam, T. Nomura, T. Shimamura, D. Im, T. Fujiwara, Y. Yamanaka, B. Jeon, T. Nishizawa, K. Oda, M. Fukuda, R. Andersson, P. Båth, R. Dods, J. Davidsson, S. Matsuoka, S. Kawatake, M. Murata, O. Nureki, S. Owada, T. Kameshima, T. Hatsui, Y. Joti, G. Schertler, M. Yabashi, A.N. Bondar, J. Standfuss, R. Neutze, and S. Iwata. (2016). A three-dimensional movie of structural changes in bacteriorhodopsin. Science 354: 1552-1557.
Nogly, P., T. Weinert, D. James, S. Carbajo, D. Ozerov, A. Furrer, D. Gashi, V. Borin, P. Skopintsev, K. Jaeger, K. Nass, P. Båth, R. Bosman, J. Koglin, M. Seaberg, T. Lane, D. Kekilli, S. Brünle, T. Tanaka, W. Wu, C. Milne, T. White, A. Barty, U. Weierstall, V. Panneels, E. Nango, S. Iwata, M. Hunter, I. Schapiro, G. Schertler, R. Neutze, and J. Standfuss. (2018). Retinal isomerization in bacteriorhodopsin captured by a femtosecond x-ray laser. Science 361:.
O''Brien, E.S., B. Fuglestad, H.J. Lessen, M.A. Stetz, D.W. Lin, B.S. Marques, K. Gupta, K.G. Fleming, and J.J. Wand. (2020). Membrane Proteins Have Distinct Fast Internal Motion and Residual Conformational Entropy. Angew Chem Int Ed Engl. [Epub: Ahead of Print]
Ochiai, S., Y. Ichikawa, S. Tomida, and Y. Furutani. (2023). Covalent Bond between the Lys-255 Residue and the Main Chain Is Responsible for Stable Retinal Chromophore Binding and Sodium-Pumping Activity of Rhodopsin 2. Biochemistry 62: 1849-1857.
Oesterhelt, D. (1998). The structure and mechanism of the family of retinal proteins from halophilic archaea. Curr. Opin. Struc. Biol. 8: 489-500.
Ohki, Y., T. Shinone, S. Inoko, M. Sudo, M. Demura, T. Kikukawa, and T. Tsukamoto. (2023). The preferential transport of NO by full-length Guillardia theta anion channelrhodopsin 1 is enhanced by its extended cytoplasmic domain. J. Biol. Chem. 105305. [Epub: Ahead of Print]
Okamoto, O.K. and J.W. Hastings. (2003). Genome-wide analysis of redox-regulated genes in a dinoflagellate. Gene 321: 73-81.
Oleinikov, V.A., D.O. Solovyeva, and S.Y. Zaitsev. (2020). Nanohybrid Structures Based on Plasmonic or Fluorescent Nanoparticles and Retinal-Containing Proteins. Biochemistry (Mosc) 85: S196-S212.
Palanco, M.E., N. Skovgaard, J.S. Hansen, K. Berg-Sørensen, and C. Hélix-Nielsen. (2017). Tuning biomimetic membrane barrier properties by hydrocarbon, cholesterol and polymeric additives. Bioinspir Biomim 13: 016005.
Patil, A.V., T. Premaruban, O. Berthoumieu, A. Watts, and J.J. Davis. (2012). Enhanced photocurrent in engineered bacteriorhodopsin monolayer. J Phys Chem B 116: 683-689.
Petrovskaya, L.E., E.P. Lukashev, M.D. Mamedov, E.A. Kryukova, S.P. Balashov, D.A. Dolgikh, A.B. Rubin, M.P. Kirpichnikov, and S.A. Siletsky. (2023). Oriented Insertion of ESR-Containing Hybrid Proteins in Proteoliposomes. Int J Mol Sci 24:.
Prignano, L.A., M.J. Stevens, J.M. Vanegas, S.B. Rempe, and R.E. Dempski. (2024). Metadynamics simulations reveal mechanisms of Na+ and Ca2+ transport in two open states of the channelrhodopsin chimera, C1C2. PLoS One 19: e0309553.
Ran, T., G. Ozorowski, Y. Gao, O.A. Sineshchekov, W. Wang, J.L. Spudich, and H. Luecke. (2013). Cross-protomer interaction with the photoactive site in oligomeric proteorhodopsin complexes. Acta Crystallogr D Biol Crystallogr 69: 1965-1980.
Regnacq, M. and H. Boucherie. (1993). Isolation and sequence of HSP30, a yeast heat-shock gene coding for a hydrophobic membrane protein. Curr. Genet. 23: 435-442.
Richards R. and Dempski RE. (2015). Cysteine Substitution and Labeling Provide Insight into Channelrhodopsin-2 Ion Conductance. Biochemistry. 54(37):5665-8.
Richards, R. and R.E. Dempski. (2017). Adjacent channelrhodopsin-2 residues within transmembranes 2 and 7 regulate cation selectivity and distribution of the two open states. J. Biol. Chem. [Epub: Ahead of Print]
Royant, A., K. Edman, T. Ursby, E. Pebay-Peyroula, E.M. Landau, and R. Neutze. (2000). Helix deformation is coupled to vectorial proton transport in the photocycle of bacteriorhodopsin. Nature 406: 645-648.
Royant, A., P. Nollert, K. Edman, R. Neutze, E.M. Landau, E. Pebay-Peyroula, and J. Navarro. (2001). X-ray structure of sensory rhodopsin II at 2.1-Å resolution. Proc. Natl. Acad. Sci. USA 98: 10131-10136.
Ruffert, K., B. Himmel, D. Lall, C. Bamann, E. Bamberg, H. Betz, and V. Eulenburg. (2011). Glutamate residue 90 in the predicted transmembrane domain 2 is crucial for cation flux through channelrhodopsin 2. Biochem. Biophys. Res. Commun. 410: 737-743.
Saint Clair, E.C., J.I. Ogren, S. Mamaev, D. Russano, J.M. Kralj, and K.J. Rothschild. (2012). Near-IR resonance Raman spectroscopy of archaerhodopsin 3: effects of transmembrane potential. J Phys Chem B 116: 14592-14601.
Saitô, H., S. Yamaguchi, H. Okuda, A. Shiraishi, and S. Tuzi. (2004). Dynamic aspect of bacteriorhodopsin as a typical membrane protein as revealed by site-directed solid-state 13C NMR. Solid State Nucl Magn Reson 25: 5-14.
Saliminasab, M., Y. Yamazaki, A. Palmateer, A. Harris, L. Schubert, P. Langner, J. Heberle, A.N. Bondar, and L.S. Brown. (2023). A Proteorhodopsin-Related Photosensor Expands the Repertoire of Structural Motifs Employed by Sensory Rhodopsins. J Phys Chem B. [Epub: Ahead of Print]
Sasaki, T., N.W. Razak, N. Kato, and Y. Mukai. (2012). Characteristics of halorhodopsin-bacterioruberin complex from Natronomonas pharaonis membrane in the solubilized system. Biochemistry 51: 2785-2794.
Schobert, B., L.S. Brown, and J.K. Lanyi. (2003). Crystallographic structures of the M and N intermediates of bacteriorhodopsin: assembly of a hydrogen-bonded chain of water molecules between Asp-96 and the retinal Schiff base. J. Mol. Biol. 330: 553-570.
Schreiner, M., R. Schlesinger, J. Heberle, and H.H. Niemann. (2016). Crystal structure of Halobacterium salinarum halorhodopsin with a partially depopulated primary chloride-binding site. Acta Crystallogr F Struct Biol Commun 72: 692-699.
Selvaraj, M.K., A. Thakur, M. Kumar, A.K. Pinnaka, C.R. Suri, B. Siddhardha, and S.P. Elumalai. (2023). Ion-pumping microbial rhodopsin protein classification by machine learning approach. BMC Bioinformatics 24: 29.
Shalaeva, D.N., M.Y. Galperin, and A.Y. Mulkidjanian. (2015). Eukaryotic G protein-coupled receptors as descendants of prokaryotic sodium-translocating rhodopsins. Biol Direct 10: 63.
Sharma, A.K., J.L. Spudich, and W.F. Doolittle. (2006). Microbial rhodopsins: functional versatility and genetic mobility. Trends Microbiol. 14: 463-469.
Shevchenko, V., I. Gushchin, V. Polovinkin, E. Round, V. Borshchevskiy, P. Utrobin, A. Popov, T. Balandin, G. Büldt, and V. Gordeliy. (2014). Crystal structure of Escherichia coli-expressed Haloarcula marismortui bacteriorhodopsin I in the trimeric form. PLoS One 9: e112873.
Shi, L., M.A. Ahmed, W. Zhang, G. Whited, L.S. Brown, and V. Ladizhansky. (2009). Three-dimensional solid-state NMR study of a seven-helical integral membrane proton pump--structural insights. J. Mol. Biol. 386: 1078-1093.
Shim, J.G., K. Chuon, J.H. Kim, S.J. Lee, M.C. Song, S.G. Cho, C. Hour, and K.H. Jung. (2024). Proton-pumping photoreceptor controls expression of ABC transporter by regulating transcription factor through light. Commun Biol 7: 789.
Shionoya, T., M. Singh, M. Mizuno, H. Kandori, and Y. Mizutani. (2021). Strongly Hydrogen-Bonded Schiff Base and Adjoining Polyene Twisting in the Retinal Chromophore of Schizorhodopsins. Biochemistry 60: 3050-3057.
Shlykov, M.A., W.H. Zheng, J.S. Chen, and M.H. Saier, Jr. (2012). Bioinformatic characterization of the 4-Toluene Sulfonate Uptake Permease (TSUP) family of transmembrane proteins. Biochim. Biophys. Acta. 1818: 703-717.
Siletsky, S.A., M.D. Mamedov, E.P. Lukashev, S.P. Balashov, D.A. Dolgikh, A.B. Rubin, M.P. Kirpichnikov, and L.E. Petrovskaya. (2016). Electrogenic steps of light-driven proton transport in ESR, a retinal protein from Exiguobacterium sibiricum. Biochim. Biophys. Acta. 1857: 1741-1750.
Silverstein, T.P. (2023). Lee''s transient protonic capacitor cannot explain the surface proton current observed in bacteriorhodopsin purple membranes. Biophys Chem 301: 107096.
Sineshchekov, O.A., E.G. Govorunova, H. Li, Y. Wang, and J.L. Spudich. (2024). Channel Gating in Kalium Channelrhodopsin Slow Mutants. J. Mol. Biol. 436: 168298.
Sineshchekov, O.A., Trivedi, V.D., Sasaki, J., and J.L. Spudich. (2005). Photochromicity of Anabaena sensory rhodopsin, an atypical microbial receptor with a cis-retinal light-adapted form. J. Biol. Chem. 280: 14663-14668.
Soto-Rodríguez, J. and F. Baneyx. (2018). Role of the Signal Sequence in Proteorhodopsin Biogenesis in E. coli. Biotechnol Bioeng. [Epub: Ahead of Print]
Spudich, J.L. (1998). Variations on a molecular switch: transport and sensory signalling by archaeal rhodopsins. Mol. Microbiol. 28: 1051-1058.
Spudich, J.L. (2006). The multitalented microbial sensory rhodopsins. Trends Microbiol. 14: 480-487.
Sudo, Y., K. Ihara, S. Kobayashi, D. Suzuki, H. Irieda, T. Kikukawa, H. Kandori, and M. Homma. (2011). A microbial rhodopsin with a unique retinal composition shows both sensory rhodopsin II and bacteriorhodopsin-like properties. J. Biol. Chem. 286: 5967-5976.
Suomivuori, C.M., A.P. Gamiz-Hernandez, D. Sundholm, and V.R.I. Kaila. (2017). Energetics and dynamics of a light-driven sodium-pumping rhodopsin. Proc. Natl. Acad. Sci. USA. [Epub: Ahead of Print]
Takabatake, A., N. Kawazoe, and S. Izawa. (2015). Plasma membrane proteins Yro2 and Mrh1 are required for acetic acid tolerance in Saccharomyces cerevisiae. Appl. Microbiol. Biotechnol. 99: 2805-2814.
Takeda, K., Y. Matsui, N. Kamiya, S. Adachi, H. Okumura, and T. Kouyama. (2004). Crystal structure of the M intermediate of bacteriorhodopsin: allosteric structural changes mediated by sliding movement of a transmembrane helix. J. Mol. Biol. 341: 1023-1037.
Tamogami, J. (2023). [A Study on Mechanisms Underlying Proton Transport in Proton Pump-type Microbial Rhodopsins]. Yakugaku Zasshi 143: 111-118.
Tanaka, T., S. Hososhima, Y. Yamashita, T. Sugimoto, T. Nakamura, S. Shigemura, W. Iida, F.K. Sano, K. Oda, T. Uchihashi, K. Katayama, Y. Furutani, S.P. Tsunoda, W. Shihoya, H. Kandori, and O. Nureki. (2024). The high-light-sensitivity mechanism and optogenetic properties of the bacteriorhodopsin-like channelrhodopsin GtCCR4. Mol. Cell 84: 3530-3544.e6.
Taniguchi, Y., T. Ikehara, N. Kamo, H. Yamasaki, and Y. Toyoshima. (2007). Dynamics of light-induced conformational changes of the phoborhodopsin/transducer complex formed in the n-dodecyl β-D-maltoside micelle. Biochemistry 46: 5349-5357.
Tanimoto S., Sugiyama Y., Takahashi T., Ishizuka T. and Yawo H. (2013). Involvement of glutamate 97 in ion influx through photo-activated channelrhodopsin-2. Neurosci Res. 75(1):13-22.
Tashiro, R., K. Sushmita, S. Hososhima, S. Sharma, S. Kateriya, H. Kandori, and S.P. Tsunoda. (2021). Specific residues in the cytoplasmic domain modulate photocurrent kinetics of channelrhodopsin from Klebsormidium nitens. Commun Biol 4: 235.
Tian, Y., S. Gao, and G. Nagel. (2022). In Vivo and In Vitro Characterization of Cyclase and Phosphodiesterase Rhodopsins. Methods Mol Biol 2501: 325-338.
Tomita, H., E. Sugano, N. Murayama, T. Ozaki, F. Nishiyama, K. Tabata, M. Takahashi, T. Saito, and M. Tamai. (2014). Restoration of the majority of the visual spectrum by using modified Volvox channelrhodopsin-1. Mol Ther 22: 1434-1440.
Tsukamoto, T., K. Mizutani, T. Hasegawa, M. Takahashi, N. Honda, N. Hashimoto, K. Shimono, K. Yamashita, M. Yamamoto, S. Miyauchi, S. Takagi, S. Hayashi, T. Murata, and Y. Sudo. (2016). X-ray Crystallographic Structure of Thermophilic Rhodopsin: IMPLICATIONS FOR HIGH THERMAL STABILITY AND OPTOGENETIC FUNCTION. J. Biol. Chem. 291: 12223-12232.
Tsunoda, S.P., D. Ewers, S. Gazzarrini, A. Moroni, D. Gradmann, and P. Hegemann. (2006). H+ -pumping rhodopsin from the marine alga Acetabularia. Biophys. J. 91: 1471-1479.
Umegawa, Y., S. Kawatake, M. Murata, and S. Matsuoka. (2023). Combined effect of the head groups and alkyl chains of archaea lipids when interacting with bacteriorhodopsin. Biophys Chem 294: 106959.
Urui, T. and Y. Mizutani. (2024). Origin of the Difference in Proton Transport Direction between Inward and Outward Proton-Pumping Rhodopsins. Acc Chem Res 57: 3292-3302.
Urui, T., K. Hayashi, M. Mizuno, K. Inoue, H. Kandori, and Y. Mizutani. (2024). - Reisomerization Preceding Reprotonation of the Retinal Chromophore Is Common to the Schizorhodopsin Family: A Simple and Rational Mechanism for Inward Proton Pumping. J Phys Chem B 128: 744-754.
Verchère, A., W.L. Ou, B. Ploier, T. Morizumi, M.A. Goren, P. Bütikofer, O.P. Ernst, G. Khelashvili, and A.K. Menon. (2017). Light-independent phospholipid scramblase activity of bacteriorhodopsin from Halobacterium salinarum. Sci Rep 7: 9522.
Vogeley, L., O.A. Sineshchekov, V.D. Trivedi, J. Sasaki, J.L. Spudich, and H. Luecke. (2004). Anabaena sensory rhodopsin: a photochromic color sensor at 2.0 Å. Science 306: 1390-1393.
Volkov, O., K. Kovalev, V. Polovinkin, V. Borshchevskiy, C. Bamann, R. Astashkin, E. Marin, A. Popov, T. Balandin, D. Willbold, G. Büldt, E. Bamberg, and V. Gordeliy. (2017). Structural insights into ion conduction by channelrhodopsin 2. Science 358:.
Volz, P., N. Krause, J. Balke, C. Schneider, M. Walter, F. Schneider, R. Schlesinger, and U. Alexiev. (2016). Light and pH-induced changes in structure and accessibility of transmembrane helix B and its immediate environment in Channelrhodopsin-2. J. Biol. Chem. [Epub: Ahead of Print]
Ward, M.E., L. Shi, E. Lake, S. Krishnamurthy, H. Hutchins, L.S. Brown, and V. Ladizhansky. (2011). Proton-detected solid-state NMR reveals intramembrane polar networks in a seven-helical transmembrane protein proteorhodopsin. J. Am. Chem. Soc. 133: 17434-17443.
Waschuk, S.A., A.G. Bezerra, Jr., L. Shi, and L.S. Brown. (2005). Leptosphaeria rhodopsin: bacteriorhodopsin-like proton pump from a eukaryote. Proc. Natl. Acad. Sci. USA 102: 6879-6883.
Watanabe, S., T. Ishizuka, S. Hososhima, A. Zamani, M.R. Hoque, and H. Yawo. (2016). The regulatory mechanism of ion permeation through a channelrhodopsin derived from Mesostigma viride (MvChR1). Photochem Photobiol Sci 15: 365-374.
Watanabe, Y., E. Sugano, K. Tabata, A. Hatakeyama, T. Sakajiri, T. Fukuda, T. Ozaki, T. Suzuki, T. Sayama, and H. Tomita. (2021). Development of an optogenetic gene sensitive to daylight and its implications in vision restoration. NPJ Regen Med 6: 64.
Weinert, T., P. Skopintsev, D. James, F. Dworkowski, E. Panepucci, D. Kekilli, A. Furrer, S. Brünle, S. Mous, D. Ozerov, P. Nogly, M. Wang, and J. Standfuss. (2019). Proton uptake mechanism in bacteriorhodopsin captured by serial synchrotron crystallography. Science 365: 61-65.
Wietek, J., J.S. Wiegert, N. Adeishvili, F. Schneider, H. Watanabe, S.P. Tsunoda, A. Vogt, M. Elstner, T.G. Oertner, and P. Hegemann. (2014). Conversion of channelrhodopsin into a light-gated chloride channel. Science 344: 409-412.
Wu, K., J.H. Dawe, and J.P. Aris. (2000). Expression and subcellular localization of a membrane protein related to Hsp30p in Saccharomyces cerevisiae. Biochim. Biophys. Acta. 1463: 477-482.
Yang, J., L. Zu, G. Li, C. Zhang, Z. Ge, W. Wang, X. Wang, B. Liu, N. Xi, and L. Liu. (2023). Upconversion optogenetics-driven biohybrid sensor for infrared sensing and imaging. Acta Biomater. [Epub: Ahead of Print]
Yang, Q. and D. Chen. (2023). Na Binding and Transport: Insights from Light-Driven Na-Pumping Rhodopsin. Molecules 28:.
Yang, T., W. Zhang, J. Cheng, Y. Nie, Q. Xin, S. Yuan, and Y. Dou. (2019). Formation Mechanism of Ion Channel in Channelrhodopsin-2: Molecular Dynamics Simulation and Steering Molecular Dynamics Simulations. Int J Mol Sci 20:.
Yasuda, S., T. Akiyama, K. Kojima, T. Ueta, T. Hayashi, S. Ogasawara, S. Nagatoishi, K. Tsumoto, N. Kunishima, Y. Sudo, M. Kinoshita, and T. Murata. (2022). Development of an Outward Proton Pumping Rhodopsin with a New Record in Thermostability by Means of Amino Acid Mutations. J Phys Chem B 126: 1004-1015.
Yee, D.C., M.A. Shlykov, A. Västermark, V.S. Reddy, S. Arora, E.I. Sun, and M.H. Saier, Jr. (2013). The transporter-opsin-G protein-coupled receptor (TOG) superfamily. FEBS J. 280: 5780-5800.
Yeh, V., T.Y. Lee, C.W. Chen, P.C. Kuo, J. Shiue, L.K. Chu, and T.Y. Yu. (2018). Highly Efficient Transfer of 7TM Membrane Protein from Native Membrane to Covalently Circularized Nanodisc. Sci Rep 8: 13501.
Yoshimura, K. and T. Kouyama. (2008). Structural role of bacterioruberin in the trimeric structure of archaerhodopsin-2. J. Mol. Biol. 375: 1267-1281.
Zabelskii, D., A. Alekseev, K. Kovalev, V. Rankovic, T. Balandin, D. Soloviov, D. Bratanov, E. Savelyeva, E. Podolyak, D. Volkov, S. Vaganova, R. Astashkin, I. Chizhov, N. Yutin, M. Rulev, A. Popov, A.S. Eria-Oliveira, T. Rokitskaya, T. Mager, Y. Antonenko, R. Rosselli, G. Armeev, K. Shaitan, M. Vivaudou, G. Büldt, A. Rogachev, F. Rodriguez-Valera, M. Kirpichnikov, T. Moser, A. Offenhäusser, D. Willbold, E. Koonin, E. Bamberg, and V. Gordeliy. (2020). Viral rhodopsins 1 are an unique family of light-gated cation channels. Nat Commun 11: 5707.
Zabelskii, D., N. Dmitrieva, O. Volkov, V. Shevchenko, K. Kovalev, T. Balandin, D. Soloviov, R. Astashkin, E. Zinovev, A. Alekseev, E. Round, V. Polovinkin, I. Chizhov, A. Rogachev, I. Okhrimenko, V. Borshchevskiy, V. Chupin, G. Büldt, N. Yutin, E. Bamberg, E. Koonin, and V. Gordeliy. (2021). Structure-based insights into evolution of rhodopsins. Commun Biol 4: 821.
Zamani, A., S. Sakuragi, T. Ishizuka, and H. Yawo. (2017). Kinetic characteristics of chimeric channelrhodopsins implicate the molecular identity involved in desensitization. Biophys Physicobiol 14: 13-22.
Zhai, Y., W.H.M. Heijne, D.W. Smith, and M.H. Saier, Jr. (2001). Homologues of archaeal rhodopsins in plants, animals and fungi: structural and functional predications for a putative fungal chaperone protein. Biochim. Biophys. Acta 1511: 206-223.
Zhang, W., A. Brooun, M.M. Mueller, and M. Alam. (1996). The primary structures of the Archaeon Halobacterium salinarium blue light receptor sensory rhodopsin II and its transducer, a methyl-accepting protein. Proc. Natl. Acad. Sci. USA 93: 8230-8235.
Zhang, W., T. Yang, S. Zhou, J. Cheng, S. Yuan, G.V. Lo, and Y. Dou. (2019). Molecular Dynamics Simulation of Transmembrane Transport of Chloride Ions in Mutants of Channelrhodopsin. Biomolecules 9:.
Zhang, X., H. Tamaki, T. Kikukawa, T. Fujiwara, and Y. Matsuki. (2024). Structural changes of Natronomonas pharaonis halorhodopsin in its late photocycle revealed by solid-state NMR spectroscopy. Biophys Chem 315: 107329.
Zhang, X.-N., J. Zhu, and J.L. Spudich. (1999). The specificity of interaction of achaeal transducers with their cognate sensory rhodopsins is determined by their transmembrane helices. Proc. Natl. Acad. Sci. USA 96: 857-862.
Zhong, Y.R., T.Y. Yu, and L.K. Chu. (2022). Roles of functional lipids in bacteriorhodopsin photocycle in various delipidated purple membranes. Biophys. J. 121: 1789-1798.